ACVR1 (Homo sapiens): relations recorded in Comparative Toxicogenomics Database
Gene-to-gene relations here were derived automatically, often by joining two papers through a shared chemical. They need not mean that one gene acts on the other.

ACVR1 has its state changed by AQP7 [PMID 11972053, 32406909]; AQP9 [PMID 11972053, 19341753, 32406909]; AS3MT [PMID 28537708, 32406909]; CTSL [PMID 23968587, 32406909]; GSTO1 [PMID 16930657, 32406909]; PNP [PMID 12928150, 19248796, 32406909]; SLCO1B1 [PMID 16479312, 32406909].
ACVR1 is affected by CGP 52608 [PMID 28238834]; Glyphosate [PMID 31295307]; Lactic Acid [PMID 30851411]; N(alpha)-methyl-L-tryptophan [PMID 31054353]; aflatoxin B1 [PMID 27153756]; aristolochic acid A [PMID 33212167]; arsenite(3-) [PMID 32406909]; benzo[a]pyrene [PMID 26238291, 27901495, 30157460]; bisphenol A [PMID 27271280, 29275510, 30903817]; butanal [PMID 26079696]; carbamazepine [PMID 24752500, 25979313]; copper(II) sulfate [PMID 19549813]; coumestrol [PMID 19167446]; cyclosporin A [PMID 20106945, 21632981, 25562108]; diclofenac [PMID 24752500]; ethanol [PMID 28986285]; geraniol [PMID 27683099]; lead(0) [PMID 28903495]; leflunomide [PMID 28988120]; nickel sulfate [PMID 22714537]; phenobarbital [PMID 19159669]; pinostrobin [PMID 37777166]; progesterone [PMID 21795739]; sodium arsenite [PMID 22714537, 24570342]; temozolomide [PMID 31758290].
ACVR1 is affected by testosterone [PMID 33359661]; thapsigargin [PMID 29453283]; tunicamycin [PMID 22378314]; urethane [PMID 28818685]; valproic acid [PMID 23179753, 25979313].
ACVR1 is in a complex with G3BP1; RORA.